Pou4f1 (MGI:MGI:102525)
GO-CAM causal activity model. Organism: Mus musculus.

Annotated activities:
- Pou4f1 has DNA binding [PMID 12810599]
- Pou4f1 has DNA-binding transcription factor activity [PMID 12810599]
- Pou4f1 acts causally upstream of or within central nervous system neuron differentiation (occurs in inferior olivary nucleus; results in acquisition of features of CNS neuron (sensu Vertebrata)) [PMID 8876243, PMID 8955272]
- Pou4f1 acts causally upstream of or within peripheral nervous system neuron differentiation (occurs in vestibulo-cochlear ganglion; results in acquisition of features of sensory neuron) [PMID 8955272]
- Pou4f1 acts causally upstream of or within peripheral nervous system neuron development (results in development of sensory neuron of dorsal root ganglion) [PMID 21734270]
- Pou4f1 acts causally upstream of or within nervous system development [PMID 12810599]
- Pou4f1 acts causally upstream of or within peripheral nervous system neuron differentiation (occurs in dorsal root ganglion; results in acquisition of features of sensory neuron) [PMID 8876243, PMID 8955272]
- Pou4f1 acts causally upstream of or within innervation [PMID 19906978]
- Pou4f1 acts causally upstream of or within positive regulation of transcription by RNA polymerase II [PMID 19877281]
- Pou4f1 acts causally upstream of or within central nervous system neuron differentiation (occurs in nucleus ambiguus; results in acquisition of features of CNS neuron (sensu Vertebrata)) [PMID 8955272]
- Pou4f1 acts causally upstream of or within negative regulation of transcription by RNA polymerase II [PMID 19877281]
- Pou4f1 acts causally upstream of or within proprioception involved in equilibrioception [PMID 8955272]
- Pou4f1 acts causally upstream of or within central nervous system neuron differentiation (occurs in trigeminal ganglion; results in acquisition of features of CNS neuron (sensu Vertebrata)) [PMID 8876243, PMID 8955272]
- Pou4f1 acts causally upstream of or within positive regulation of apoptotic process [PMID 15492043]
- Pou4f1 acts causally upstream of or within neuron differentiation (occurs in trigeminal nucleus; results in acquisition of features of sensory neuron) [PMID 16040009]
- Pou4f1 acts causally upstream of or within central nervous system neuron differentiation (occurs in habenula; results in acquisition of features of CNS neuron (sensu Vertebrata)) [PMID 8876243]
- Pou4f1 acts causally upstream of or within central nervous system neuron differentiation (occurs in red nucleus; results in acquisition of features of CNS neuron (sensu Vertebrata)) [PMID 8876243, PMID 8955272]
- Pou4f1 acts causally upstream of or within regulation of neurogenesis [PMID 19877281]
- Pou4f1 acts causally upstream of or within habenula development (results in development of habenula) [PMID 19906978]
- Pou4f1 acts causally upstream of or within regulation of DNA-templated transcription [PMID 19906978]
- Pou4f1 acts causally upstream of or within mesoderm development [PMID 19877281]
- Pou4f1 acts causally upstream of or within suckling behavior [PMID 8955272]
- Pou4f1 acts causally upstream of or within cell migration in hindbrain (occurs in nucleus ambiguus; results in movement of CNS neuron (sensu Vertebrata)) [PMID 8955272]
- Pou4f1 has protein binding; input Hipk2 [PMID 15492043]
Other statements:
- Pou4f1 (located in neuron projection (part of neuron)) [PMID 19906978]
- Pou4f1 (located in nucleus (part of retina ganglion cell layer; part of retinal ganglion cell)) [PMID 16752387]
- Pou4f1 (located in nucleus) [PMID 12810599]